Reaction: diphosphate + isobazzanene = (2E,6E)-farnesyl diphosphate
Mass and charge balanced.
Compounds:
- diphosphate (MNXM11; chebi:33019), HO7P2, charge -3, SMILES [H]OP(=O)([O-])OP(=O)([O-])[O-]
- isobazzanene (MNXM18745; metacycM:CPD-8237), C15H24, charge 0, SMILES CC1=CCC(C)(C2=CCCC2(C)C)CC1
- (2E,6E)-farnesyl diphosphate (MNXM1363833; chebi:175763), C15H25O7P2, charge -3, SMILES CC(C)=CCC/C(C)=C/CC/C(C)=C/COP(=O)([O-])OP(=O)([O-])[O-]

The same reaction in each source database:
- MetaCyc: (2E,6E)-farnesyl diphosphate => isobazzanene + diphosphate
- ModelSEED: Farnesyldiphosphate = PPi + H+ + isobazzanene

Names: RXN-8419.c
EC numbers: 4.2.3; 4.2.3.-
Source identifiers: MetaCyc RXN-8419, ModelSEED rxn24912
MetaNetX MNXR122319
